MNXR162812: Triacylglycerol acylhydrolase (22:6(4Z,7Z,10Z,13Z,16Z,19Z)/20:5(5Z,8Z,11Z,14Z,17Z)/16:4(6Z,9Z,12Z,15Z))

Reaction: 1,2-Diacyl-sn-glycerol(22:6(4Z,7Z,10Z,13Z,16Z,19Z)/20:5(5Z,8Z,11Z,14Z,17Z)) (MNXM1091585) + (6Z,9Z,12Z,15Z)-hexadecatetraenoate (C16:4) (MNXM1093119) = Triacylglycerol (22:6(4Z,7Z,10Z,13Z,16Z,19Z)/20:5(5Z,8Z,11Z,14Z,17Z)/16:4(6Z,9Z,12Z,15Z)) (MNXM1094234) + H2O (WATER)
Not balanced or not checked.
Compounds:
- 1,2-Diacyl-sn-glycerol(22:6(4Z,7Z,10Z,13Z,16Z,19Z)/20:5(5Z,8Z,11Z,14Z,17Z)) (MNXM1091585; biggM:12dgr226n3205n3)
- (6Z,9Z,12Z,15Z)-hexadecatetraenoate (C16:4) (MNXM1093119; biggM:hd691215ea)
- Triacylglycerol (22:6(4Z,7Z,10Z,13Z,16Z,19Z)/20:5(5Z,8Z,11Z,14Z,17Z)/16:4(6Z,9Z,12Z,15Z)) (MNXM1094234; biggM:tag226n3205n3164n1)
- H2O (WATER; mnx:WATER), H2O, charge 0, SMILES [H]O[H]

The same reaction in each source database:
- BiGG TAGAH_DHA_EPA_HDTTE_c (Triacylglycerol acylhydrolase (22:6(4Z,7Z,10Z,13Z,16Z,19Z)/20:5(5Z,8Z,11Z,14Z,17Z)/16:4(6Z,9Z,12Z,15Z))): H+ + 1,2-Diacyl-sn-glycerol(22:6(4Z,7Z,10Z,13Z,16Z,19Z)/20:5(5Z,8Z,11Z,14Z,17Z)) + (6Z,9Z,12Z,15Z)-hexadecatetraenoate (C16:4) = H2O H2O + Triacylglycerol (22:6(4Z,7Z,10Z,13Z,16Z,19Z)/20:5(5Z,8Z,11Z,14Z,17Z)/16:4(6Z,9Z,12Z,15Z))
